Regulon: BirA regulon
Species: Serratia proteamaculans 568
Database: RegPrecise 3
Biological process: Biotin biosynthesis
Effector: Biotin
Regulator family: BirA
Regulator locus tag: Spro_0268
Regulog: BirA - Enterobacteriales
Regulator type: Transcription factor
Regulation mode: repressor
Size: 5 genes in 2 operons
Method: comparative genomics reconstruction; positions are relative to the first gene's start codon

Regulated operons:
- bioA. Site: cTGTcAACC-(16)-GGTTTACAA at -17 (score 9). Genes: bioA (Spro_1310): Adenosylmethionine-8-amino-7-oxononanoate aminotransferase (EC 2.6.1.62).
- bioB-bioF-bioC-bioD. Site: TTGTAAACC-(16)-GGTTgACAg at -88 (score 9). Genes: bioB (Spro_1311): Biotin synthase (EC 2.8.1.6); bioF (Spro_1312): 8-amino-7-oxononanoate synthase (EC 2.3.1.47); bioC (Spro_1313): Biotin synthesis protein bioC; bioD (Spro_1314): Dethiobiotin synthetase (EC 6.3.3.3).
